The Fanconi anemia pathway suppresses R-loop-associated genome instability
Holding All the Cards—How Fanconi Anemia Proteins Deal with Replication Stress and Preserve Genomic Stability. Arindam Datta, et al. Genes (Basel). 2019 Feb;10(2):170. PMC6409899, F3

The Fanconi anemia pathway suppresses R-loop-associated genome instability. A replication fork encountering a R-loop is stabilized by the coordinated functions of proteins implicated in FA. BRCA2, FANCD2, and possibly other FA proteins are recruited to the replication fork encountering a DNA‒RNA hybrid to prevent fork collapse. The FA proteins may facilitate R-loop resolving enzymes such as RNH1 or SETX. On the other hand, FANCM directly resolves R-loop structures to facilitate resumption of DNA synthesis. Thus, proteins involved in the FA pathway mitigate R-loop-associated transcription‒replication conflicts and ensure genome stability. BRCA1 in association with SETX is recruited to the R-loop sites formed at transcriptional termination regions of highly transcribed genes and acts to repair/prevent R-loop-driven DNA damage at these genomic loci.

Text mining of the figure suggests these Homo sapiens genes: BRCA1, SETX, FANCD2, FANCM, RNH1
Text mining of the figure suggests these Mus musculus genes: Brca1, Setx, fa, Fancd2, Fancm, Rnh1
